Cholinergic inflammation-resolving pathway (–)
Dysfunction of Inflammation-Resolving Pathways Is Associated with Exaggerated Postoperative Cognitive Decline in a Rat Model of the Metabolic Syndrome. Xiao Su, et al. Mol Med. 2012;18(1):1481-1490. PMC3576477, Figure 2

Cholinergic inflammation-resolving pathway (–). At its splenic nerve terminus, vagal outflow releases adrenergic agonists (rather than the usual cholinergic neuro-transmitter); these catecholamines (CA) activate β2 ARs on CD3 T lymphocytes that contain choline acetyltransferase (CHAT), which is capable of synthesizing the acetylcholine needed to mediate inhibition of macrophage NF-κB activity by signaling through α7 nAChR.

Automatic matches of the figure's words to Homo sapiens gene names (unchecked): CD3G, CD3E, FGFR3, CD247, NFKB1, CD3D, CHAT
